A drug

## Efficacy
* Diagnostic aid, Radioactive agent

The drug described above: Iobenguane I 123 (USP)
KEGG drug D04557
Also called: Adreview (TN)

## Classification
* Anatomical Therapeutic Chemical (ATC) classification > V VARIOUS > V09 DIAGNOSTIC RADIOPHARMACEUTICALS > V09I TUMOUR DETECTION > V09IX Other diagnostic radiopharmaceuticals for tumour detection > V09IX01 Iobenguane (123I)

## Comment
* See
* ATC code: V09IX01
* Chemical structure group: DG01193
* Product (DG01193): D01729<JP> D04559<US>

## Cross-references
* PubChem: 47206402
